MNXR109575: R05427

Reaction: 2 acetophenone (MNXM1719) + O2 (MNXM735438) = 2 2-hydroxyacetophenone (MNXM9838)
Mass and charge balanced.
EC numbers: 1.14.12.12 (naphthalene 1,2-dioxygenase)

The same reaction in each source database:
- KEGG R05427: 2 Acetophenone + Oxygen <=> 2 2-Hydroxyacetophenone
- ModelSEED rxn03727 (R05427): O2 + 2 Acetophenone = 2 2-Hydroxyacetophenone
